Surlorian (USAN/INN)
KEGG drug D13172

Properties:
* Formula: C18H19NO3S
* Exact mass: 329.1086
* Mol weight: 329.41

Efficacy:
* Ryanodine receptor stabilizer

Targets:
* RYR

Pathways of the targets:
* Calcium signaling pathway (hsa04020)
* cAMP signaling pathway (hsa04024)
* Cardiac muscle contraction (hsa04260)
* Adrenergic signaling in cardiomyocytes (hsa04261)
* Apelin signaling pathway (hsa04371)

Classification:
* Target-based classification of drugs > Ion channels > Voltage-gated ion channels > Ryanodine receptors (RYR) > RYR

Comment:
* Treatment of cardiac and skeletal muscle genetic disorders such as Catecholaminergic Polymorphic Ventricular Tachycardia and RYR1-related myopathies. Treatment of heart failure.
* Chemical structure group: DG03360

Cross-references:
* CAS: 1467605-57-7
* PubChem: 519518022
